MNXR192827: iron(III) salmochelin esterase

Reaction: H(+) (MNXM1) + Fe(III)-{N-(2,3-dihydroxybenzoyl)-L-seryl-[N-(C-5-[deoxy-beta-D-glucosyl]-2,3-dihydroxybenzoyl)-L-serine]2} (MNXM747345) + H2O (WATER) = N-(2,3-dihydroxybenzoyl)-L-serine (MNXM729151) + iron(III)-[diglucosyl-(2,3-dihydroxybenzoylserine)2] complex (MNXM819164)
Mass and charge balanced.
Compounds:
- H(+) (MNXM1; mnx:PROTON), H, charge 1, SMILES [H+]
- Fe(III)-{N-(2,3-dihydroxybenzoyl)-L-seryl-[N-(C-5-[deoxy-beta-D-glucosyl]-2,3-dihydroxybenzoyl)-L-serine]2} (MNXM747345; chebi:143773), C42H42FeN3O26, charge -4, SMILES O=C1N[C@H](C(=O)[O-])COC(=O)[C@@H]2COC(=O)[C@H](CO)NC(=O)C3=C4O[Fe-3]56(OC7=CC([C@@H]8O[C@H](CO)[C@@H](O)[C@H](O)[C@H]8O)=CC1=C7O5)(OC4=CC=C3)OC1=CC([C@@H]3O[C@H](CO)[C@@H](O)[C@H](O)[C@H]3O)=CC(=C1O6)C(=O)N2
- H2O (WATER; mnx:WATER), H2O, charge 0, SMILES [H]O[H]
- N-(2,3-dihydroxybenzoyl)-L-serine (MNXM729151; chebi:58154), C10H10NO6, charge -1, SMILES O=C(N[C@@H](CO)C(=O)[O-])C1=CC=CC(O)=C1O
- iron(III)-[diglucosyl-(2,3-dihydroxybenzoylserine)2] complex (MNXM819164; metacycM:CPD-21585), C32H35FeN2O21, charge -2, SMILES O=C1N[C@@H](CO)C(=O)OC[C@H](C(=O)[O-])NC(=O)C2=C3O[Fe-]4(OC3=CC([C@@H]3O[C@H](CO)[C@@H](O)[C@H](O)[C@H]3O)=C2)OC2=C(O4)C1=CC([C@@H]1O[C@H](CO)[C@@H](O)[C@H](O)[C@H]1O)=C2
EC numbers: 3.1.1.109 (iron(III) salmochelin esterase)

The same reaction in each source database:
- MetaCyc RXN-20011: iron(III)-[salmochelin S2] complex + H2O + H+ => iron(III)-[diglucosyl-(2,3-dihydroxybenzoylserine)2] complex + N-(2,3-dihydroxybenzoyl)-L-serine
